A drug

## Properties
Formula: C29H39NO9
Exact mass: 545.2625
Mol weight: 545.62
Source: Cephalotaxus

## Efficacy
Antineoplastic, Protein biosynthesis inhibitor

## Diseases
Chronic myeloid leukemia

## Targets
CCND1
MCL1
MYC

## Pathways of the targets
MAPK signaling pathway (hsa04010)
PI3K-Akt signaling pathway (hsa04151)
Pathways in cancer (hsa05200)
Chronic myeloid leukemia (hsa05220)

## Networks
Chronic myeloid leukemia (nt06276)

The drug described above: Omacetaxine mepesuccinate (USAN)
KEGG drug D08956
Also called: Homoharringtonine; Synribo (TN)

## Classification
Anatomical Therapeutic Chemical (ATC) classification > L ANTINEOPLASTIC AND IMMUNOMODULATING AGENTS > L01 ANTINEOPLASTIC AGENTS > L01X OTHER ANTINEOPLASTIC AGENTS > L01XX Other antineoplastic agents > L01XX40 Omacetaxine mepesuccinate
USP drug classification > Antineoplastics > Antineoplastics, Other > Antineoplastics, Miscellaneous > Omacetaxine Mepesuccinate
Target-based classification of drugs > Not elsewhere classified > Genetic information processing > Transcription factor > MYC
Target-based classification of drugs > Not elsewhere classified > Cellular process > Cell cycle > CCND1
Target-based classification of drugs > Not elsewhere classified > Cellular process > Apoptosis > MCL1
New drug approvals in the USA [br08319.html] > New molecular entities and new therapeutic biological products
New drug approvals in the USA, Europe and Japan [br08328.html] > Approval dates by FDA, EMA and PMDA
Pharmacogenomic biomarkers [br08341.html] > Somatic variations in targeted cancer therapies

## Comment
ATC code: L01XX40

## Cross-references
CAS: 26833-87-4
PubChem: 96025639
PDB-CCD: HMT[PDBj]
LigandBox: D08956
NIKKAJI: J123.154E
